MNXR183938: protein-N(pi)-phosphohistidine--D-cellobiose phosphotransferase

Reaction: 6-phospho-beta-D-glucosyl-(1->4)-beta-D-glucose (MNXM1107797) [side 1] + Protein-Histidines (MNXM680853) [side 1] = 3 H(+) (MNXM1) [side 1] + N(pros)-phospho-L-histidine residue (MNXM726468) [side 1] + beta-cellobiose (MNXM726890) [side 2]
Mass and charge balanced. Transport between compartments.
Compounds:
- 6-phospho-beta-D-glucosyl-(1->4)-beta-D-glucose (MNXM1107797; chebi:2233), C12H23O14P, charge 0, SMILES O=P(O)(O)OC[C@H]1O[C@@H](O[C@H]2[C@H](O)[C@@H](O)[C@H](O)O[C@@H]2CO)[C@H](O)[C@@H](O)[C@@H]1O
- Protein-Histidines (MNXM680853; seedM:cpd27934), C6H8N3O*2, charge 1, SMILES [*][NH2+][C@@H](CC1=CNC=N1)C([*])=O
- H(+) (MNXM1; mnx:PROTON), H, charge 1, SMILES [H+]
- N(pros)-phospho-L-histidine residue (MNXM726468; chebi:64837), C6H6N3O4P*2, charge -2, SMILES [*]N[C@@H](CC1=CN=CN1P(=O)([O-])[O-])C([*])=O
- beta-cellobiose (MNXM726890; chebi:36217), C12H22O11, charge 0, SMILES OC[C@H]1O[C@@H](O[C@H]2[C@H](O)[C@@H](O)[C@H](O)O[C@@H]2CO)[C@H](O)[C@@H](O)[C@@H]1O
EC numbers: 2.7.1.205 (protein-N(pi)-phosphohistidine--D-cellobiose phosphotransferase)

The same reaction in each source database:
- ModelSEED rxn41253: beta-Cellobiose [outside] + PTSH-PHOSPHORYLATED [inside] = cellobiose 6-phoshate [inside] + Protein-Histidines [inside]
